Kinetic measurements of one enzymatic reaction
Homo sapiens: carboxylesterase (EC 3.1.1.1), CES2 (O00748). Source: Characterization of pyrethroid hydrolysis by the human liver carboxylesterases hCE-1 and hCE-2 (PMID 16359636).
  - forward direction; tissue liver; rate law Michaelis-Menten; recombinant; pH 8, 37 °C; kcat 0.06667 ± 0.015 s^-1, kcat/Km(Cypermethrin) 7333 ± 1667 M^-1 s^-1, Km(Cypermethrin) 9.1e-06 ± 2e-06 M
Homo sapiens: carboxylesterase (EC 3.1.1.1), CES1 (P23141). Source: Characterization of pyrethroid hydrolysis by the human liver carboxylesterases hCE-1 and hCE-2 (PMID 16359636).
  - forward direction; tissue liver; rate law Michaelis-Menten; recombinant; pH 8, 37 °C; Km(Cypermethrin) 2e-05 ± 2e-06 M, kcat/Km(Cypermethrin) 1167 ± 166.7 M^-1 s^-1, kcat 0.02167 ± 0.001667 s^-1

Reaction: H2O + Cypermethrin <-> 3-(2,2-Dichlorovinyl)-2,2-dimethylcyclopropane carboxylate + alpha-Cyano(3-phenoxyphenyl)methanol (SABIO-RK)